1-(15Z-tetracosenoyl)-2-(9Z,12Z,15Z-octadecatrienoyl)-sn-glycero-3-phosphoethanolamine (cpd25232) in ModelSEED biochemistry

formula C47H86NO8P, charge 0, mass 823.0; SMILES CC/C=C\C/C=C\C/C=C\CCCCCCCC(=O)O[C@H](COC(=O)CCCCCCCCCCCCC/C=C\CCCCCCCC)COP(=O)([O-])OCC[NH3+]; InChIKey ZSZUMTHLGQVSNA-SBQDDQETSA-N

Synonyms: 1-24:1-2-18:3-phosphatidylethanolamine; 24:1-18:3-PE; phosphatidylethanolamine (1-24:1-2-18:3)

MetaCyc CPD-8395

Formed in:
- H2O [inside] + ATP [inside] + 1-(15Z-tetracosenoyl)-2-(9Z,12Z,15Z-octadecatrienoyl)-sn-glycero-3-phosphoethanolamine [inside] => ADP [inside] + Phosphate [inside] + H+ [inside] + 1-(15Z-tetracosenoyl)-2-(9Z,12Z,15Z-octadecatrienoyl)-sn-glycero-3-phosphoethanolamine [outside] (rxn18323, EC 3.6.3.1)
- H+ + 1-(15Z-tetracosenoyl)-2-(9Z,12Z,15Z-octadecadienoyl)-sn-glycero-3-phosphoserine => CO2 + 1-(15Z-tetracosenoyl)-2-(9Z,12Z,15Z-octadecatrienoyl)-sn-glycero-3-phosphoethanolamine (rxn36980, EC 4.1.1.65)
Consumed in:
- L-Serine + 1-(15Z-tetracosenoyl)-2-(9Z,12Z,15Z-octadecatrienoyl)-sn-glycero-3-phosphoethanolamine <=> Aminoethanol + 1-(15Z-tetracosenoyl)-2-(9Z,12Z,15Z-octadecadienoyl)-sn-glycero-3-phosphoserine (rxn23698, EC 2.7.8.29)